Social behavior enabled by ube3a Drer
GO-CAM causal activity model. Organism: Danio rerio.

Activities:
1. activity of ube3a [PMID 40858777]
   is causally upstream of or within social behavior [PMID 40858777]

2. activity of ube3a [PMID 40858777]
   is causally upstream of or within locomotory exploration behavior [PMID 40858777]

3. activity of ube3a [PMID 40858777]
   is causally upstream of or within optokinetic behavior [PMID 40858777]

Gene products: ube3a